Trehalose degradation in Shigella flexneri

Class: Glycan degradation

Sub-pathway: D-glucose from alpha,alpha-trehalose
Step 1 of 1: Cytoplasmic trehalase, gene treF (SF3550), UniProt Q83PS8, EC 3.2.1.28
  alpha,alpha-trehalose + H2O = alpha-D-glucose + beta-D-glucose [RHEA:32675]
  Location: Cytoplasm
  Function: Hydrolyzes trehalose to glucose. Could be involved, in cells returning to low osmolarity conditions, in the utilization of the accumulated cytoplasmic trehalose, which was synthesized in response to high osmolarity.
  Evidence for the pathway: by sequence model
